Organism: Homo sapiens
Source: PhosphoSitePlus regulatory sites

Modified sites with a known effect (3):
- S503 phosphorylation: LGPRPNEsDSDDLDD | domain SGT1 | process: cell cycle regulation | PMID 26711270
- S505 phosphorylation: PRPNESDsDDLDDED | domain SGT1 | function: molecular association, regulation | process: cell cycle regulation | protein binding: PIH1D1 (induced) | PMID 24656813; 26711270
- S518 phosphorylation: EDFECLDsDDDLDFE | domain SGT1 | process: cell cycle regulation | PMID 26711270

Protein: ECD (ecdysoneless cell cycle regulator)
Protein type: Transcription, coactivator/corepressor
UniProt: O95905
